Compound: (2'R)-2'-Hydroxydihydroceramide
KEGG compound C21021

Properties
  Formula: C20H40NO4R

Reactions
  Dihydroceramide + 2 Ferrocytochrome b5 + Oxygen + 2 H+ <=> (2'R)-2'-Hydroxydihydroceramide + 2 Ferricytochrome b5 + H2O (R11003, EC 1.14.18.7)

Comment
  Generic compound in reaction hierarchy

Cross-references
  PubChem: 254741475
